biosynthesis novo 1621425491 (PW126006)

Organism: Homo sapiens
Category: Metabolic

Proteins
5'-nucleotidase (NT5E, P21589)

Compounds and other labels in the diagram
1-Methylhistidine; Promoter; tRNA(Ala)